Metoclopramide
Cavia porcellus, Comparative Toxicogenomics Database, MeSH D008787

Metoclopramide results in decreased expression of protein:
- FCGR2B (PMID 10075867)
